Tecr: innate immunity interactions
Curated in InnateDB. Organism: Mus musculus.

Eed interacts with Tecr (physical association). coimmunoprecipitation, stem cell, embryo, PMID 24457600; affinity chromatography technology, PMID 24457600